EC 4.2.1.10: 3-dehydroquinate dehydratase (BRENDA) (part 5 of 7)
Reaction: 3-dehydroquinate = 3-dehydroshikimate + H2O

kcat:
- 0.0006 s-1 for (2R)-2-(4-methoxybenzyl)-3-dehydroquinic acid (mutant enzyme D88N, in Tris/acetic acid (50 mM, pH 8.0) at 25°C); Mycobacterium tuberculosis [Coderch 2014]
- 0.0065 s-1 for (2R)-2-(4-methoxybenzyl)-3-dehydroquinic acid (mutant enzyme N12S, in Tris/acetic acid (50 mM, pH 7.0) at 25°C); Mycobacterium tuberculosis [Coderch 2014]
- 0.015 s-1 for 3-dehydroquinate (mutant K170M, pH 7.5, 37°C); Salmonella enterica [Light 2011b]
- 0.06 s-1 for 3-dehydroquinate (at pH 7.0, 25°C); Helicobacter pylori [Prazeres 2009]
- 0.15 s-1 for 3-dehydroquinate (at pH 7.0, 25°C); Mycobacterium tuberculosis [Prazeres 2009]
- 0.1542 s-1 for (2R)-2-(4-methoxybenzyl)-3-dehydroquinic acid (wild type enzyme, in Tris/acetic acid (50 mM, pH 7.0) at 25°C); Mycobacterium tuberculosis [Coderch 2014]
- 0.34 s-1 for 3-dehydroquinate (pH 7.5, 25°C); Helicobacter pylori [Tran 2011]
- 0.66 s-1 for (2R)-2-methyl-3-dehydroquinic acid (pH 7.2, 25°C); Mycobacterium tuberculosis [Maneiro 2014]
- 1.1 s-1 for 3-dehydroquinate (pH 7.2, 25°C); Salmonella enterica subsp. enterica serovar Typhi [Maneiro 2014]
- 1.4 s-1 for 3-dehydroquinate (pH 7.5, 25°C); Helicobacter pylori [Tran 2010]
- 10.46 s-1 for 3-dehydroquinate (pH not specified in the publication, temperature not specified in the publication); Bacillus subtilis [Liu 2015]
- 10.59 s-1 for 3-dehydroquinate (pH not specified in the publication, temperature not specified in the publication); Psychromonas ingrahamii [Liu 2015]
- 102.15 s-1 for 3-dehydroquinate (pH not specified in the publication, temperature not specified in the publication); Klebsiella aerogenes [Liu 2015]
- 102.7 s-1 for 3-dehydroquinate (pH not specified in the publication, temperature not specified in the publication); Klebsiella pneumoniae [Liu 2015]
- 107 s-1 for 3-dehydroquinate (pH 8.3, temperature not specified in the publication, mutant S232A); Salmonella enterica [Light 2011a]
- 11.92 s-1 for 3-dehydroquinate (pH not specified in the publication, temperature not specified in the publication); Thermomonospora curvata [Liu 2015]
- 110 s-1 for 3-dehydroquinate (pH 7.5, 25°C); Enterococcus faecalis [Cheung 2014]
- 119.98 s-1 for 3-dehydroquinate (pH not specified in the publication, temperature not specified in the publication); Alicyclobacillus acidocaldarius [Liu 2015]
- 124 s-1 for 3-dehydroquinate (pH 7, 25°C); Streptomyces coelicolor [Evans 2002]
- 125 s-1 for 3-dehydroquinate (wild-type enzyme, pH 7.5, 37°C); Clostridioides difficile [Light 2011b]
- 13.53 s-1 for 3-dehydroquinate (pH not specified in the publication, temperature not specified in the publication); Alcanivorax borkumensis [Liu 2015]
- 154 s-1 for 3-dehydroquinate (pH 7.0, 25°C); Mycobacterium tuberculosis [Maneiro 2014]
- 18 s-1 for 3-dehydroquinate (mutant enzyme E86A, at pH 7.5 and 37°C); Salmonella enterica [Light 2013]
- 18.72 s-1 for 3-dehydroquinate (pH 7.0, 25°C); Pseudomonas aeruginosa [Reiling 2014]
- 184.43 s-1 for 3-dehydroquinate (pH not specified in the publication, temperature not specified in the publication); Arthrobacter crystallopoietes [Liu 2015]
- 2 s-1 for 3-dehydroquinate; Helicobacter pylori [Bottomley 1996]
- 20 s-1 for 3-dehydroquinate; Salmonella enterica subsp. enterica serovar Typhi [Moore 1992]
- 208.96 s-1 for 3-dehydroquinate (pH not specified in the publication, temperature not specified in the publication); Citrobacter koseri [Liu 2015]
- 210 s-1 for 3-dehydroquinate (pH 8.3, temperature not specified in the publication, wild-type enzyme); Salmonella enterica [Light 2011a]
- 210 s-1 for 3-dehydroquinate (wild-type enzyme, pH 7.5, 37°C); Salmonella enterica [Light 2011b]
- 211.83 s-1 for 3-dehydroquinate (pH not specified in the publication, temperature not specified in the publication); Streptomyces acidiscabies [Liu 2015]
- 23.96 s-1 for 3-dehydroquinate (pH not specified in the publication, temperature not specified in the publication); Mycobacterium tuberculosis [Liu 2015]
- 29.53 s-1 for 3-dehydroquinate (pH not specified in the publication, temperature not specified in the publication); Escherichia coli [Liu 2015]
- 3.8 s-1 for 3-dehydroquinate (pH not specified in the publication, temperature not specified in the publication); Natranaerobius thermophilus [Liu 2015]
- 31.7 s-1 for 3-dehydroquinate (pH not specified in the publication, temperature not specified in the publication); Psychrobacter sp. PRwf-1 [Liu 2015]
- 310 s-1 for 3-dehydroquinate (wild type enzyme, at pH 7.5 and 37°C); Salmonella enterica [Light 2013]
- 4.6 s-1 for 3-dehydroquinate (pH 7.5, 25°C); Mycobacterium tuberculosis [Tran 2011]
- 4.63 s-1 for 3-dehydroquinate (pH not specified in the publication, temperature not specified in the publication); Micromonospora lupini [Liu 2015]
- 42.2 s-1 for 3-dehydroquinate (pH not specified in the publication, temperature not specified in the publication); Butyrivibrio crossotus [Liu 2015]
- 5.2 s-1 for 3-dehydroquinate (pH 7, 25°C); Mycobacterium tuberculosis [Evans 2002]
- 5.33 s-1 for 3-dehydroquinate (pH not specified in the publication, temperature not specified in the publication); Geobacillus sp. Y4.1MC1 [Liu 2015]
- 50.2 s-1 for 3-dehydroquinate (pH not specified in the publication, temperature not specified in the publication); Ruminococcus champanellensis [Liu 2015]
- 52.26 s-1 for 3-dehydroquinate (pH not specified in the publication, temperature not specified in the publication); Corynebacterium glutamicum [Liu 2015]
- 59.61 s-1 for 3-dehydroquinate (pH not specified in the publication, temperature not specified in the publication); Acetivibrio clariflavus [Liu 2015]
- 6.3 s-1 for 3-dehydroquinate (pH 7.5, 25°C); Mycobacterium tuberculosis [Tran 2010]
- 6.88 s-1 for 3-dehydroquinate (pH not specified in the publication, temperature not specified in the publication); Thermodesulfobium narugense [Liu 2015]
- 6.9 s-1 for 3-dehydroquinate (pH 8.3, temperature not specified in the publication, mutant Q236A); Salmonella enterica [Light 2011a]
- 61 s-1 for 3-dehydroquinate (pH 7.5, 25°C); Streptomyces coelicolor [Tran 2011]
- 7.15 s-1 for 3-dehydroquinate (pH not specified in the publication, temperature not specified in the publication); Xylella fastidiosa [Liu 2015]
- 75.11 s-1 for 3-dehydroquinate (pH not specified in the publication, temperature not specified in the publication); Halanaerobium hydrogeniformans [Liu 2015]
- 77.06 s-1 for 3-dehydroquinate (pH not specified in the publication, temperature not specified in the publication); Gluconobacter oxydans [Liu 2015]
- 78 s-1 for 3-dehydroquinate (mutant enzyme E86Q, at pH 7.5 and 37°C); Salmonella enterica [Light 2013]
- 78.87 s-1 for 3-dehydroquinate (pH not specified in the publication, temperature not specified in the publication); Pseudomonas putida [Liu 2015]
- 84 s-1 for 3-dehydroquinate (pH 7.5, 25°C); Streptomyces coelicolor [Tran 2010]
- 9.06 s-1 for 3-dehydroquinate (pH not specified in the publication, temperature not specified in the publication); Lancefieldella rimae [Liu 2015]

kcat/KM:
- 0.00000045 mM-1 s-1 for 3-dehydroquinate (mutant K170M, pH 7.5, 37°C); Salmonella enterica [Light 2011b]
- 0.001 mM-1 s-1 for 3-dehydroquinate (wild-type enzyme, pH 7.5, 37°C); Salmonella enterica [Light 2011b]
- 0.0035 mM-1 s-1 for 3-dehydroquinate (wild-type enzyme, pH 7.5, 37°C); Clostridioides difficile [Light 2011b]
- 0.03 mM-1 s-1 for (2R)-2-(4-methoxybenzyl)-3-dehydroquinic acid (mutant enzyme D88N, in Tris/acetic acid (50 mM, pH 8.0) at 25°C); Mycobacterium tuberculosis [Coderch 2014]
- 0.6 mM-1 s-1 for (2R)-2-(4-methoxybenzyl)-3-dehydroquinic acid (mutant enzyme N12S, in Tris/acetic acid (50 mM, pH 7.0) at 25°C); Mycobacterium tuberculosis [Coderch 2014]
- 10 mM-1 s-1 for 3-dehydroquinate (pH not specified in the publication, temperature not specified in the publication); Thermomonospora curvata, Bacillus subtilis, Natranaerobius thermophilus [Liu 2015]
- 10.5 mM-1 s-1 for (2R)-2-(4-methoxybenzyl)-3-dehydroquinic acid (wild type enzyme, in Tris/acetic acid (50 mM, pH 7.0) at 25°C); Mycobacterium tuberculosis [Coderch 2014]
- 100 mM-1 s-1 for 3-dehydroquinate (pH not specified in the publication, temperature not specified in the publication); Gluconobacter oxydans, Psychrobacter sp. PRwf-1 [Liu 2015]
- 10270 mM-1 s-1 for 3-dehydroquinate (pH 7.2, 25°C); Mycobacterium tuberculosis [Maneiro 2014]
- 130 mM-1 s-1 for 3-dehydroquinate (pH not specified in the publication, temperature not specified in the publication); Pseudomonas putida [Liu 2015]
- 140 mM-1 s-1 for 3-dehydroquinate (pH not specified in the publication, temperature not specified in the publication); Halanaerobium hydrogeniformans [Liu 2015]
- 1500 mM-1 s-1 for 3-dehydroquinate (pH not specified in the publication, temperature not specified in the publication); Streptomyces acidiscabies [Liu 2015]
- 160 mM-1 s-1 for 3-dehydroquinate (pH not specified in the publication, temperature not specified in the publication); Escherichia coli, Acetivibrio clariflavus [Liu 2015]
- 1700 mM-1 s-1 for 3-dehydroquinate (pH 7.5, 25°C); Enterococcus faecalis [Cheung 2014]
- 190 mM-1 s-1 for 3-dehydroquinate (pH not specified in the publication, temperature not specified in the publication); Corynebacterium glutamicum [Liu 2015]
- 20 mM-1 s-1 for 3-dehydroquinate (pH not specified in the publication, temperature not specified in the publication); Lancefieldella rimae [Liu 2015]
- 200 mM-1 s-1 for 3-dehydroquinate (pH not specified in the publication, temperature not specified in the publication); Alicyclobacillus acidocaldarius, Ruminococcus champanellensis [Liu 2015]
- 210 mM-1 s-1 for 3-dehydroquinate (pH not specified in the publication, temperature not specified in the publication); Klebsiella aerogenes [Liu 2015]
- 240 mM-1 s-1 for 3-dehydroquinate (pH not specified in the publication, temperature not specified in the publication); Citrobacter koseri [Liu 2015]
- 2600 mM-1 s-1 for 3-dehydroquinate (mutant enzyme E86Q, at pH 7.5 and 37°C); Salmonella enterica [Light 2013]
- 30 mM-1 s-1 for 3-dehydroquinate (pH not specified in the publication, temperature not specified in the publication); Micromonospora lupini [Liu 2015]
- 40 mM-1 s-1 for 3-dehydroquinate (pH not specified in the publication, temperature not specified in the publication); Geobacillus sp. Y4.1MC1, Thermodesulfobium narugense, Mycobacterium tuberculosis [Liu 2015]
- 400 mM-1 s-1 for 3-dehydroquinate (mutant enzyme E86A, at pH 7.5 and 37°C); Salmonella enterica [Light 2013]
- 410 mM-1 s-1 for 3-dehydroquinate (pH not specified in the publication, temperature not specified in the publication); Arthrobacter crystallopoietes [Liu 2015]
- 50 mM-1 s-1 for 3-dehydroquinate (pH not specified in the publication, temperature not specified in the publication); Xylella fastidiosa, Psychromonas ingrahamii [Liu 2015]
- 5800 mM-1 s-1 for 3-dehydroquinate (wild type enzyme, at pH 7.5 and 37°C); Salmonella enterica [Light 2013]
- 60 mM-1 s-1 for (2R)-2-methyl-3-dehydroquinic acid (pH 7.2, 25°C); Mycobacterium tuberculosis [Maneiro 2014]
- 60 mM-1 s-1 for 3-dehydroquinate (pH not specified in the publication, temperature not specified in the publication); Alcanivorax borkumensis [Liu 2015]
- 620 mM-1 s-1 for 3-dehydroquinate (pH not specified in the publication, temperature not specified in the publication); Butyrivibrio crossotus [Liu 2015]
- 780 mM-1 s-1 for 3-dehydroquinate (pH not specified in the publication, temperature not specified in the publication); Klebsiella pneumoniae [Liu 2015]

Specific activity:
- 0.0002 µmol/min/mg (sDQD, cell-free extract); Gluconobacter oxydans [Adachi 2008]
- 0.0036 µmol/min/mg (sDQD, purification step DEAE-cellulose); Gluconobacter oxydans [Adachi 2008]
- 0.02 µmol/min/mg (pDQD, membrane fraction); Gluconobacter oxydans [Adachi 2008]
- 0.07 µmol/min/mg (pDQD, solubilizez fraction); Gluconobacter oxydans [Adachi 2008]
- 0.089 µmol/min/mg; Escherichia coli [Mitsuhashi 1954]
- 0.09 µmol/min/mg (pDQD, purification step DEAE-cellulose); Gluconobacter oxydans [Adachi 2008]
- 0.096 µmol/min/mg; Neurospora crassa [Jacobson 1972]
- 0.2 µmol/min/mg (sDQD, purification step DEAE-Sephadex A-50); Gluconobacter oxydans [Adachi 2008]
- 0.28 µmol/min/mg (pDQD, purification step DEAE-Sephadex A-50); Gluconobacter oxydans [Adachi 2008]
- 0.45 µmol/min/mg (sDQD, purification step Sephadex G-200); Gluconobacter oxydans [Adachi 2008]
- 0.83 µmol/min/mg (sDQD, heat treatment); Gluconobacter oxydans [Adachi 2008]
- 0.97 µmol/min/mg (pDQD, purification step Hydroxyapatite); Gluconobacter oxydans [Adachi 2008]
- 105.18 µmol/min/mg (pH not specified in the publication, temperature not specified in the publication); Pseudomonas putida [Liu 2015]
- 116.07 µmol/min/mg (pH not specified in the publication, temperature not specified in the publication); Ruminococcus champanellensis [Liu 2015]
- 117.89 µmol/min/mg (pH not specified in the publication, temperature not specified in the publication); Acetivibrio clariflavus [Liu 2015]
- 119.14 µmol/min/mg (pH not specified in the publication, temperature not specified in the publication); Corynebacterium glutamicum [Liu 2015]
- 1284 µmol/min/mg; Aspergillus nidulans [Moore 1992]
- 131.08 µmol/min/mg (pH not specified in the publication, temperature not specified in the publication); Halanaerobium hydrogeniformans [Liu 2015]
- 15.06 µmol/min/mg (pH not specified in the publication, temperature not specified in the publication); Xylella fastidiosa [Liu 2015]
- 15.64 µmol/min/mg (pH not specified in the publication, temperature not specified in the publication); Lancefieldella rimae [Liu 2015]
- 15.9 µmol/min/mg (pH not specified in the publication, temperature not specified in the publication); Geobacillus sp. Y4.1MC1 [Liu 2015]
- 163 µmol/min/mg; Escherichia coli [Chaudhuri 1986]
- 17.66 µmol/min/mg (pH not specified in the publication, temperature not specified in the publication); Thermodesulfobium narugense [Liu 2015]
- 1710 µmol/min/mg; Streptomyces coelicolor [Price 1999]
- 183.2 µmol/min/mg; Streptomyces coelicolor [White 1990]
- 187.7 µmol/min/mg (pH not specified in the publication, temperature not specified in the publication); Klebsiella aerogenes [Liu 2015]
- 192.1 µmol/min/mg (pH not specified in the publication, temperature not specified in the publication); Klebsiella pneumoniae [Liu 2015]
- 195.8 µmol/min/mg (pH not specified in the publication, temperature not specified in the publication); Alicyclobacillus acidocaldarius [Liu 2015]
- 2.92 µmol/min/mg; Helicobacter pylori [Bottomley 1996]
- 229 µmol/min/mg; Salmonella enterica subsp. enterica serovar Typhi [Moore 1993]
- 30.19 µmol/min/mg (pH not specified in the publication, temperature not specified in the publication); Thermomonospora curvata [Liu 2015]
- 34.72 µmol/min/mg (pH not specified in the publication, temperature not specified in the publication); Alcanivorax borkumensis [Liu 2015]
- 36 µmol/min/mg; Mycobacterium tuberculosis [Price 1999]
- 370 µmol/min/mg (pH not specified in the publication, temperature not specified in the publication); Arthrobacter crystallopoietes [Liu 2015]
- 43.3 µmol/min/mg; Mycobacterium tuberculosis [Moore 1992]
- 46.37 µmol/min/mg (pH not specified in the publication, temperature not specified in the publication); Mycobacterium tuberculosis [Liu 2015]
- 5.16 µmol/min/mg (pH not specified in the publication, temperature not specified in the publication); Natranaerobius thermophilus [Liu 2015]
- 501.9 µmol/min/mg (pH not specified in the publication, temperature not specified in the publication); Streptomyces acidiscabies [Liu 2015]
- 57.34 µmol/min/mg (pH not specified in the publication, temperature not specified in the publication); Escherichia coli [Liu 2015]
- 62.27 µmol/min/mg (pH not specified in the publication, temperature not specified in the publication); Bacillus subtilis [Liu 2015]
- 68.99 µmol/min/mg (pH not specified in the publication, temperature not specified in the publication); Butyrivibrio crossotus [Liu 2015]
- 75.06 µmol/min/mg (pH not specified in the publication, temperature not specified in the publication); Psychrobacter sp. PRwf-1 [Liu 2015]
- 84.95 µmol/min/mg (pH not specified in the publication, temperature not specified in the publication); Gluconobacter oxydans [Liu 2015]
- 86.5 µmol/min/mg (pH not specified in the publication, temperature not specified in the publication); Micromonospora lupini [Liu 2015]
- 9.39 µmol/min/mg (pH not specified in the publication, temperature not specified in the publication); Psychromonas ingrahamii [Liu 2015]
- 93.91 µmol/min/mg (pH not specified in the publication, temperature not specified in the publication); Citrobacter koseri [Liu 2015]

Function:
- evolution (There are two distinct dehydroquinases, designated as type I DHQ1, and type II DHQ2, which have different biochemical and biophysical properties and exhibit little sequence similarity. Both subtypes catalyze the same overall reaction through independent mechanisms and with opposite stereochemistry. Type I DHQ occurs in Escherichia coli and Salmonella typhimurium, type II DHQ in Mycobacterium tuberculosis, Streptomyces coelicolor and Helicobacter pylori); Mycobacterium tuberculosis, Helicobacter pylori [Peon 2010]
- metabolism (dehydroquinase catalyzes the third step in the shikimate pathway, the reversible dehydration of 3-dehydroquinate to 3-dehydroshikimate); Mycobacterium tuberculosis, Streptomyces coelicolor, Helicobacter pylori [Tran 2011]
- metabolism (dehydroquinase is the third enzyme in the shikimic acid pathway and catalyzes the reversible dehydration of 3-dehydroquinic acid to form 3-dehydroshikimic acid); Mycobacterium tuberculosis, Helicobacter pylori [Peon 2010]
- metabolism (key enzyme of the shikimate pathway); Mycobacterium tuberculosis [Miranda 2021]
- metabolism (the enzyme is the third enzyme of the shikimate pathway, which is essential in Mycobacterium tuberculosis); Mycobacterium tuberculosis [Dias 2011]

Expression:
- the expression of SVCR3 is not affected by light intensity alone up to 0.2 mM photon m-2 s-1 at temperatures higher than 10°C, very little SVCR3 is expressed at 20°C regardless of the light intensity; Spirogyra varians [Han 2009]
- down-regulated (isozyme 3 is down-regulated (28%) at 4°C); Spirogyra varians [Han 2009]
- up-regulated (when combined with light (above 0.05 mM photon m-2 s-1) the expression of SVCR3 increases more at 4°C. Isozymes 1 and 2 are up-regulated (38% and 24%, respectively) at 4°C); Spirogyra varians [Han 2009]

Localisation:
- chloroplast; Pisum sativum [Mousdale 1985]
- cytoplasm (cDQD); Gluconobacter oxydans [Adachi 2008]
- cytosol (DHD/SHD-2); Nicotiana tabacum [Ding 2007]
- cytosol (NtDHD/SHD-2 is the cytosolic isoenzyme); Nicotiana tabacum [Ding 2007]
- cytosol (cytosolic isozyme sDQD); Gluconobacter oxydans [Shinagawa 2010]
- membrane (membrane-bound isoform mDQD); Gluconobacter oxydans [Shinagawa 2010]
- membrane (pDQD); Gluconobacter oxydans [Adachi 2008]
- periplasm (pDQD); Gluconobacter oxydans [Adachi 2008]
- plastid; Nicotiana tabacum [Ding 2007]

Source tissue:
- leaf; Spinacia oleracea, Nicotiana tabacum [Schmidt 1991, Ding 2007]
- leaf (young and mature); Camellia sinensis [Saijo 1979]
- mycelium; Neurospora crassa, Aspergillus nidulans [Jacobson 1972, Hautala 1975, da Silva 1986]
- root; Spinacia oleracea, Brassica rapa, Eucalyptus camaldulensis [Schmidt 1991, Tahara 2020]
- shoot; Camellia sinensis [Saijo 1979]

Variants:
- expression of endogenous DHD/SHD-1 is suppressed by RNAi in transgenic tobacco plants, the transgenic lines with less than 40% of wild-type activity display severe growth retardation and reduced content of aromatic amino acids and downstream products such as cholorogenic acid and lignin, but accumulation of dehydroquinate and shikimate, possibly due to existence of a parallel extra-plastidic shikimate pathway into which dehydroquinate is diverted with a second gene DHD/SHD-2 in tobacco lacking a plastidic targeting sequence, the cytosolic shikimate synthesis cannot complement loss of the plastidial pathway, phenotype, overview; Nicotiana tabacum [Ding 2007]
- D88N (the mutant shows severely reduced activity compared to the wild type enzyme and is not active at pH 7.0 but pH 8.0); Mycobacterium tuberculosis [Coderch 2014]
- E86A (the mutant retains catalytic proficiency but is optimally active at more acidic conditions than the wild type enzyme (pH 5.7).The mutation reduces kcat 17fold); Salmonella enterica [Light 2013]
- E86Q (the mutant retains catalytic proficiency and is optimally active at wild type conditions. The E86Q mutation rather modestly affects kcat, decreasing it by a factor of 4); Salmonella enterica [Light 2013]
- K170M (site-directed mutagenesis, methionine is closest in shape to a lysine but cannot form a Schiff base, mutation of Lys170 results in a dramatic loss in reactivity. Comparison of mutant and wild-type crystal structures, the K170M substrate-bound structure reveals that His143 adopts partial occupancies of both of the conformations observed in the wild-type structures, overview); Salmonella enterica [Light 2011b]
- K170M (the mutant shows enhanced affinity towards quinate and shikimate); Salmonella enterica [Light 2014]
- N12S (the mutant shows severely reduced activity compared to the wild type enzyme); Mycobacterium tuberculosis [Coderch 2014]
- Q236A (site-directed mutagenesis, substrate binding structure and kinetics compared to the wild-type enzyme, the mutant shows highly reduced catalytic activity. The loop mutant fails to induce a conformational change in Arg213); Salmonella enterica [Light 2011a]
- R23A (reduced catalytic activity, replacement of Arg23 results in Tyr28 adopting an alternative conformation, more favourable than the one required for catalysis); Streptomyces coelicolor [Roszak 2002]
- S232A (site-directed mutagenesis, substrate binding structure and kinetics compared to the wild-type enzyme, the mutant shows highly reduced catalytic activity); Salmonella enterica [Light 2011a]

Subunits:
- x * 10000, SDS-PAGE; Neurospora crassa [Hautala 1975]
- x * 15400, calculated from sequence; Micromonospora lupini, Corynebacterium glutamicum [Liu 2015]
- x * 15500, calculated from sequence; Lancefieldella rimae, Acetivibrio clariflavus [Liu 2015]
- x * 15800, calculated from sequence; Natranaerobius thermophilus, Mycobacterium tuberculosis [Liu 2015]
- x * 16000, SDS-PAGE; Acinetobacter baumannii [Iqbal 2017]
- x * 16000, calculated from sequence; Geobacillus sp. Y4.1MC1 [Liu 2015]
- x * 16100, calculated from sequence; Ruminococcus champanellensis [Liu 2015]
- x * 16200, calculated from sequence; Pseudomonas putida [Liu 2015]
- x * 16300, calculated from sequence; Arthrobacter crystallopoietes, Alicyclobacillus acidocaldarius [Liu 2015]
- x * 16400, calculated from sequence; Bacillus subtilis [Liu 2015]
- x * 16500, calculated from sequence; Klebsiella pneumoniae, Citrobacter koseri, Klebsiella aerogenes, Psychromonas ingrahamii [Liu 2015]
- x * 16505, calculation from nucleotide sequence; Aspergillus nidulans [da Silva 1986]
- x * 16600, calculated from sequence; Thermomonospora curvata, Halanaerobium hydrogeniformans [Liu 2015]
- x * 16700, calculated from sequence; Xylella fastidiosa [Liu 2015]
- x * 16800, calculated from sequence; Streptomyces acidiscabies, Thermodesulfobium narugense [Liu 2015]
- x * 17400, calculated from sequence; Gluconobacter oxydans [Liu 2015]
- x * 17500, calculated from sequence; Alcanivorax borkumensis [Liu 2015]
- x * 18200, calculation from nucleotide sequence; Neurospora crassa [Hawkins 1982]
- x * 18400, calculated from sequence; Psychrobacter sp. PRwf-1 [Liu 2015]
- x * 20000, SDS-PAGE; Gluconobacter oxydans [Nishikura-Imamura 2014]
- x * 22800, calculated from sequence; Butyrivibrio crossotus [Liu 2015]
- x * 27500, calculated from sequence; Escherichia coli [Liu 2015]
- dimer (2 * 27466); Escherichia coli [Kleanthous 1992]
- dimer (2 * 27700); Salmonella enterica subsp. enterica serovar Typhi [Moore 1993]
- dimer (2 * 29000, SDS-PAGE); Escherichia coli [Chaudhuri 1986, Chaudhuri 1987]
- dodecamer; Streptomyces coelicolor [Roszak 2002]
- dodecamer (10 * 10000, SDS-PAGE); Amycolatopsis methanolica [Euverink 1992]
- dodecamer (12 * 16000, SDS-PAGE); Streptomyces coelicolor [White 1990]
- dodecamer (12 * 16000-18000, SDS-PAGE); Helicobacter pylori [Bottomley 1996]
- dodecamer (12 * 16505); Aspergillus nidulans [Kleanthous 1992]
- dodecamer (12 * 18483, calculation from nucleotide sequence); Helicobacter pylori [Bottomley 1996]
- dodecamer (crystallographic data); Helicobacter pylori [Kwak 2001]
- dodecamer (dodecamer of 23 symmetry, with each of the four trimers occupying the face of a tetrahedron); Helicobacter pylori [Lee 2003]
- dodecamer (homododecamer, four trimers are arranged in a tetrahedral manner, crystallographic data); Actinobacillus pleuropneumoniae [Maes 2004]
- dodecamer (x-ray crystallography); Streptomyces coelicolor [Blomberg 2009]
- homodimer; Archaeoglobus fulgidus [Smith 2008]
- homodimer (2 * 27000, SDS-PAGE); Aquifex aeolicus [Devi 2013]
- monomer (1 * 43500-48000, bifunctional enzyme with activities of ec 1.1.1.25 and ec 4.2.1.10, SDS-PAGE, gel filtration in presence of 6 M guanidine hydrochloride); Physcomitrium patens [Polley 1978]
- multimer; Gluconobacter oxydans [Adachi 2008]

References:
[Mitsuhashi 1954] Mitsuhashi, S.; Davis, B.D. Aromatic biosynthesis. XII. Conversion of 5-dehydroquinic acid to 5-dehydroshikimic acid by 5-dehydroquinase (1954), Biochim. Biophys. Acta, 15, 54-61.
[Jacobson 1972] Jacobson, J.W.; Hart, B.A.; Doy, C.H.; Giles, N.H. Purification and stability of the multienzyme complex encoded in the arom gene cluster of Neurospora crassa (1972), Biochim. Biophys. Acta, 289, 1-12.
[Hautala 1975] Hautala, J.A.; Jacobson, J.W.; Case, M.E.; Giles, N.H. Purification and characterization of catabolic dehydroquinase, an enzyme in the inducible quinic acid catabolic pathway of Neurospora crassa (1975), J. Biol. Chem., 250, 6008-6014.
[Polley 1978] Polley, L.D. Purification and characterization of 3-dehydroquinate hydrolase and shikmate oxidoreductase. Evidence for a bifunctional enzyme (1978), Biochim. Biophys. Acta, 526, 259-266.
[Saijo 1979] Saijo, R.; Takeo, T. Some properties of the initial four enzymes involved in shikimic acid biosynthesis in tea plant (1979), Agric. Biol. Chem., 43, 1427-1432.
[Hawkins 1982] Hawkins, A.R.; Reinert, W.R.; Giles, N.H. Characterization of Neurospora crassa catabolic dehydroquinase purified from N. crassa and Escherichia coli (1982), Biochem. J., 203, 769-773.
[Chaudhuri 1986] Chaudhuri, S.; Lambert, J.M.; McColl, L.A.; Coggins, J.R. Purification and characterization of 3-dehydroquinase from Escherichia coli (1986), Biochem. J., 239, 699-704.
[Chaudhuri 1987] Chaudhuri, S.; Duncan, K.; Coggins, J.R. 3-Dehydroquinate dehydratase from Escherichia coli (1987), Methods Enzymol., 142, 320-324.
[Mousdale 1985] Mousdale, D.M.; Coggins, J.R. Subcellular localization of the common shikimate-pathway enzymes in Pisum sativum L. (1985), Planta, 163, 241-249.
[da Silva 1986] da Silva, A.J.F.; Whittington, H.; Clements, J.; Roberts, C.; Hawkins, A.R Sequence analysis and transformation by the catabolic 3-dehydroquinase (QUTE) gene from Aspergillus nidulans (1986), Biochem. J., 240, 481-488.
[Bottomley 1996] Bottomley, J.R.; Clayton, C.L.; Chalk, P.A.; Kleanthous, C. Cloning, sequencing, expression, purification and preliminary characterization of a type II dehydroquinase from Helicobacter pylori (1996), Biochem. J., 319, 559-565.
[Moore 1993] Moore, J.D.; Hawkins, A.R.; Charles, I.G.; Deka, R.; Coggins, J.R.; Cooper, A.; Kelly, S.M.; Price, N.C. Characterization of the type I dehydroquinase from Salmonella typhi (1993), Biochem. J., 295, 277-285.
[White 1990] White, P.J.; Young, J.; Hunter, I.S.; Nimmo, H.G.; Coggins, J.R. The purification and characterization of 3-dehydroquinase from Streptomyces coelicolor (1990), Biochem. J., 265, 735-738.
[Moore 1992] Moore, J.D.; Lamb, H.K.; Garbe, T.; Servos, S.; Dougan, G.; Charles, I.G.; Hawkins, A.R. Inducible overproduction of the Aspergillus nidulans pentafunctional AROM protein and the type-I and -II 3-dehydroquinase from Salmonella typhi and Mycobacterium tuberculosis (1992), Biochem. J., 287, 173-181.
[Kleanthous 1992] Kleanthous, C.; Deka, R.; Davis, K.; Kelly, S.M.; Cooper, A.; Harding, S.E.; Price, N.C.; Hawkins, A.R.; Coggins, J.R. A comparison of the enzymological and biophysical properties of two distinct classes of dehydroquinase enzymes (1992), Biochem. J., 282, 687-695.
[Euverink 1992] Euverink, G.J.W.; Hessels, G.I.; Vrijbloed, J.W.; Coggins, J.R.; Dijkhuizen, L. Purification and characterization of a dual function 3-dehydroquinate dehydratase from Amycolatopsis methanolica (1992), J. Gen. Microbiol., 138, 2449-2457.
[Schmidt 1991] Schmidt, C.L.; Grundemann, D.; Groth, G.; Muler, B.; Hennig, H.; Schultz, G. Shikimate pathway in non-photosynthetic tissues. Identification of common enzymes and partial purification of dehydroquinate hydrolase-shikimate oxidoreductase and chorismate mutase from roots (1991), J. Plant Physiol., 138, 51-56.
[Kwak 2001] Kwak, J.E.; Lee, J.Y.; Han, B.W.; Moon, J.J.; Sohn, S.H.; Suh, S.W. Crystallization and preliminary X-ray crystallographic analysis of type II dehydroquinase from Helicobacter pylori (2001), Acta Crystallogr. Sect. D, 57, 279-280.
[Maes 2004] Maes, D.; Gonzalez-Ramirez, L.A.; Lopez-Jaramillo, J.; Yu, B.; De Bondt, H.; Zegers, I.; Afonina, E.; Garcia-Ruiz, J.M.; Gulnik, S. Structural study of the type II 3-dehydroquinate dehydratase from Actinobacillus pleuropneumoniae (2004), Acta Crystallogr. Sect. D, 60, 463-471.
[Price 1999] Price, N.C.; Boam, D.J.; Kelly, S.M.; Duncan, D.; Krell, T.; Gourley, D.G.; Coggins, J.R.; Virden, R.; Hawkins, A.R. The folding and assembly of the dodecameric type II dehydroquinases (1999), Biochem. J., 338, 195-202.
[Evans 2002] Evans, L.D.B.; Roszak, A.W.; Noble, L.J.; Robinson, D.A.; Chalk, P.A.; Matthews, J.L.; Coggins, J.R.; Price, N.C.; Lapthorn, A.J. Specificity of substrate recognition by type II dehydroquinases as revealed by binding of polyanions (2002), FEBS Lett., 530, 24-30.
[Lee 2003] Lee, B.I.; Kwak, J.E.; Suh, S.W. Crystal structure of the type II 3-dehydroquinase from Helicobacter pylori (2003), Proteins Struct. Funct. Genet., 51, 616-617.
[Roszak 2002] Roszak, A.W.; Robinson, D.A.; Krell, T.; Hunter, I.S.; Fredrickson, M.; Abell, C.; Coggins, J.R.; Lapthorn, A.J. The structure and mechanism of the type II dehydroquinase from Streptomyces coelicolor (2002), Structure, 10, 493-503.
[Ding 2007] Ding, L.; Hofius, D.; Hajirezaei, M.R.; Fernie, A.R.; Boernke, F.; Sonnewald, U. Functional analysis of the essential bifunctional tobacco enzyme 3-dehydroquinate dehydratase/shikimate dehydrogenase in transgenic tobacco plants (2007), J. Exp. Bot., 58, 2053-2067.
[Smith 2008] Smith, N.N.; Gallagher, D.T. Structure and lability of archaeal dehydroquinase (2008), Acta Crystallogr. Sect. F, 64, 886-892.
[Adachi 2008] Adachi, O.; Ano, Y.; Toyama, H.; Matsushita, K. A novel 3-dehydroquinate dehydratase catalyzing extracellular formation of 3-dehydroshikimate by oxidative fermentation of Gluconobacter oxydans IFO 3244 (2008), Biosci. Biotechnol. Biochem., 72, 1475-1482.
[Han 2009] Han, J.; Lee, K.; Yoon, M.; Kang, S.; Kim, G. Cold stress regulation of a bi-functional 3-dehydroquinate dehydratase/shikimate dehydrogenase (DHQ/SDH)-like gene in the freshwater green alga Spirogyra varians (2009), Botanica Marina, 52, 178-185.
[Prazeres 2009] Prazeres, V.; Castedo, L.; Lamb, H.; Hawkins, A.; González-Bello, C. 2-Substituted-3-dehydroquinic acids as potent competitive inhibitors of type II dehydroquinase (2009), ChemMedChem, 4, 1980-1984.
[Blomberg 2009] Blomberg, L.; Mangold, M.; Mitchell, J.; Blumberger, J. Theoretical study of the reaction mechanism of Streptomyces coelicolor type II dehydroquinase (2009), J. Chem. Theory Comput., 5, 1284-1294.
[Dias 2011] Dias, M.V.; Snee, W.C.; Bromfield, K.M.; Payne, R.J.; Palaninathan, S.K.; Ciulli, A.; Howard, N.I.; Abell, C.; Sacchettini, J.C.; Blundell, T.L. Structural investigation of inhibitor designs targeting 3-dehydroquinate dehydratase from the shikimate pathway of Mycobacterium tuberculosis (2011), Biochem. J., 436, 729-739.
[Light 2011a] Light, S.H.; Minasov, G.; Shuvalova, L.; Peterson, S.N.; Caffrey, M.; Anderson, W.F.; Lavie, A. A conserved surface loop in type I dehydroquinate dehydratases positions an active site arginine and functions in substrate binding (2011), Biochemistry, 50, 2357-2363.
[Shinagawa 2010] Shinagawa, E.; Adachi, O.; Ano, Y.; Yakushi, T.; Matsushita, K. Purification and characterization of membrane-bound 3-dehydroshikimate dehydratase from Gluconobacter oxydans IFO 3244, a new enzyme catalyzing extracellular protocatechuate formation (2010), Biosci. Biotechnol. Biochem., 74, 1084-1088.
[Peon 2010] Peon, A.; Otero, J.M.; Tizon, L.; Prazeres, V.F.; Llamas-Saiz, A.L.; Fox, G.C.; van Raaij, M.J.; Lamb, H.; Hawkins, A.R.; Gago, F.; Castedo, L.; Gonzalez-Bello, C. Understanding the key factors that control the inhibition of type II dehydroquinase by (2R)-2-benzyl-3-dehydroquinic acids (2010), ChemMedChem, 5, 1726-1733.
[Tran 2011] Tran, A.; Cergol, K.; West, N.; Randall, E.; Britton, W.; Bokhari, S.; Ibrahim, M.; Lapthorn, A.; Payne, R. Synthesis and evaluation of potent ene-yne inhibitors of type II dehydroquinases as tuberculosis drug leads (2011), ChemMedChem, 6, 262-265.
[Light 2011b] Light, S.H.; Minasov, G.; Shuvalova, L.; Duban, M.E.; Caffrey, M.; Anderson, W.F.; Lavie, A. Insights into the mechanism of type I dehydroquinate dehydratases from structures of reaction intermediates (2011), J. Biol. Chem., 286, 3531-3539.
[Tran 2010] Tran, A.; Cergol, K.; Britton, W.; Imran Bokhari, S.; Ibrahim, M.; Lapthorn, A.; Payne, R. Rapid assembly of potent type II dehydroquinase inhibitors via 'click' chemistry (2010), MedChemComm, 1, 271-275.
[Nishikura-Imamura 2014] Nishikura-Imamura, S.; Matsutani, M.; Insomphun, C.; Vangnai, A.S.; Toyama, H.; Yakushi, T.; Abe, T.; Adachi, O.; Matsushita, K. Overexpression of a type II 3-dehydroquinate dehydratase enhances the biotransformation of quinate to 3-dehydroshikimate in Gluconobacter oxydans (2014), Appl. Microbiol. Biotechnol., 98, 2955-2963.
[Devi 2013] Devi, A.S.; Ebihara, A.; Kuramitsu, S.; Yokoyama, S.; Kumarevel, T.; Ponnuraj, K. Crystal structure of type I 3-dehydroquinate dehydratase of Aquifex aeolicus suggests closing of active site flap is not essential for enzyme action (2013), Biochem. Biophys. Res. Commun., 432, 350-354.
[Coderch 2014] Coderch, C.; Lence, E.; Peon, A.; Lamb, H.; Hawkins, A.R.; Gago, F.; Gonzalez-Bello, C. Mechanistic insight into the reaction catalysed by bacterial type II dehydroquinases (2014), Biochem. J., 458, 547-557.
[Light 2014] Light, S.H.; Antanasijevic, A.; Krishna, S.N.; Caffrey, M.; Anderson, W.F.; Lavie, A. Crystal structures of type I dehydroquinate dehydratase in complex with quinate and shikimate suggest a novel mechanism of Schiff base formation (2014), Biochemistry, 53, 872-880.
[Light 2013] Light, S.H.; Anderson, W.F.; Lavie, A. Reassessing the type I dehydroquinate dehydratase catalytic triad: kinetic and structural studies of Glu86 mutants (2013), Protein Sci., 22, 418-424.
[Reiling 2014] Reiling, S.; Kelleher, A.; Matsumoto, M.; Robinson, G.; Asojo, O. Structure of type II dehydroquinase from Pseudomonas aeruginosa (2014), Acta Crystallogr. Sect. F, 70, 1485-1491 .
[Liu 2015] Liu, C.; Liu, Y.; Sun, Q.; Jiang, C.; Liu, S. Unraveling the kinetic diversity of microbial 3-dehydroquinate dehydratases of shikimate pathway (2015), AMB Express, 5, 007 .
[Maneiro 2014] Maneiro, M.; Peon, A.; Lence, E.; Otero, J.M.; Van Raaij, M.J.; Thompson, P.; Hawkins, A.R.; Gonzalez-Bello, C. Insights into substrate binding and catalysis in bacterial type I dehydroquinase (2014), Biochem. J., 462, 415-424 .
[Iqbal 2017] Iqbal, N.; Kumar, M.; Sharma, P.; Yadav, S.P.; Kaur, P.; Sharma, S.; Singh, T.P. Binding studies and structure determination of the recombinantly produced type-II 3-dehydroquinate dehydratase from Acinetobacter baumannii (2017), Int. J. Biol. Macromol., 94, 459-465 .
[Cheung 2014] Cheung, V.W.; Xue, B.; Hernandez-Valladares, M.; Go, M.K.; Tung, A.; Aguda, A.H.; Robinson, R.C.; Yew, W.S. Identification of polyketide inhibitors targeting 3-dehydroquinate dehydratase in the shikimate pathway of Enterococcus faecalis (2014), PLoS ONE, 9, e103598 .
[Tahara 2020] Tahara, K.; Nishiguchi, M.; Funke, E.; Miyazawa, S.I.; Miyama, T.; Milkowski, C. Dehydroquinate dehydratase/shikimate dehydrogenases involved in gallate biosynthesis of the aluminum-tolerant tree species Eucalyptus camaldulensis (2020), Planta, 253, 3 .
[Miranda 2021] Miranda, P.H.S.; Lourenco, E.M.G.; Morais, A.M.S.; de Oliveira, P.I.C.; Silverio, P.S.S.N.; Jordao, A.K.; Barbosa, E.G. Molecular modeling of a series of dehydroquinate dehydratase type II inhibitors of Mycobacterium tuberculosis and design of new binders (2021), Mol. Divers., 25, 1-12.